GP6
Organism: Homo sapiens
Protein name: Platelet glycoprotein VI

Ligands in cell-cell communication lists:
1. COL1A1 (Collagen alpha-1(I) chain): listed by CellChatDB (via LIANA), CellChatDB v2, ConnectomeDB2025, LIANA consensus, NicheNet v1, NicheNet v2, OmniPath ligrecextra, connectomeDB2020; COLLAGEN signalling; ecm-receptor; KEGG: hsa04512; secreted ligand; stimulation; PMID 10961879, 35245360
2. CALM1 (Calmodulin-1): listed by CellTalkDB, LIANA consensus, LRdb, NicheNet v1, OmniPath ligrecextra, iTALK; predicted; PMID 15196923
3. COL1A2 (Collagen alpha-2(I) chain): listed by CellChatDB (via LIANA), CellChatDB v2, ConnectomeDB2025, LIANA consensus, OmniPath ligrecextra, connectomeDB2020; COLLAGEN signalling; ecm-receptor; KEGG: hsa04512; secreted ligand; stimulation; PMID 10961879
4. COL2A1 (Collagen alpha-1(II) chain): listed by CellChatDB (via LIANA), CellChatDB v2, LIANA consensus, NicheNet v1, NicheNet v2, OmniPath ligrecextra; COLLAGEN signalling; ecm-receptor; KEGG: hsa04512; stimulation
5. CALM3 (Calmodulin-3): listed by CellTalkDB, LIANA consensus, LRdb, OmniPath ligrecextra, iTALK; PMID 32196115, 12594225
6. CALM2 (Calmodulin-2): listed by CellTalkDB, LRdb, OmniPath ligrecextra, iTALK; PMID 32196115
7. COL4A1 (Collagen alpha-1(IV) chain): listed by CellChatDB (via LIANA), CellChatDB v2, LIANA consensus, OmniPath ligrecextra; COLLAGEN signalling; ecm-receptor; KEGG: hsa04512; stimulation
8. COL4A2 (Collagen alpha-2(IV) chain): listed by CellChatDB (via LIANA), CellChatDB v2, LIANA consensus, OmniPath ligrecextra; COLLAGEN signalling; ecm-receptor; KEGG: hsa04512; stimulation
9. COL4A3 (Collagen alpha-3(IV) chain): listed by CellChatDB (via LIANA), CellChatDB v2, LIANA consensus, OmniPath ligrecextra; COLLAGEN signalling; ecm-receptor; KEGG: hsa04512
10. COL4A4 (Collagen alpha-4(IV) chain): listed by CellChatDB (via LIANA), CellChatDB v2, LIANA consensus, OmniPath ligrecextra; COLLAGEN signalling; ecm-receptor; KEGG: hsa04512; stimulation
11. COL4A5 (Collagen alpha-5(IV) chain): listed by CellChatDB (via LIANA), CellChatDB v2, LIANA consensus, OmniPath ligrecextra; COLLAGEN signalling; ecm-receptor; KEGG: hsa04512
12. COL4A6 (Collagen alpha-6(IV) chain): listed by CellChatDB (via LIANA), CellChatDB v2, LIANA consensus, OmniPath ligrecextra; COLLAGEN signalling; ecm-receptor; KEGG: hsa04512; stimulation
13. COL6A1 (Collagen alpha-1(VI) chain): listed by CellChatDB (via LIANA), CellChatDB v2, LIANA consensus, OmniPath ligrecextra; COLLAGEN signalling; ecm-receptor; KEGG: hsa04512; stimulation
14. COL6A2 (Collagen alpha-2(VI) chain): listed by CellChatDB (via LIANA), CellChatDB v2, LIANA consensus, OmniPath ligrecextra; COLLAGEN signalling; ecm-receptor; KEGG: hsa04512; stimulation
15. COL6A3 (Collagen alpha-3(VI) chain): listed by CellChatDB (via LIANA), CellChatDB v2, LIANA consensus, OmniPath ligrecextra; COLLAGEN signalling; ecm-receptor; KEGG: hsa04512; stimulation
16. COL6A5 (Collagen alpha-5(VI) chain): listed by CellChatDB (via LIANA), CellChatDB v2, LIANA consensus, OmniPath ligrecextra; COLLAGEN signalling; ecm-receptor; KEGG: hsa04512
17. COL6A6 (Collagen alpha-6(VI) chain): listed by CellChatDB (via LIANA), CellChatDB v2, LIANA consensus, OmniPath ligrecextra; COLLAGEN signalling; ecm-receptor; KEGG: hsa04512; stimulation
18. COL9A1 (Collagen alpha-1(IX) chain): listed by CellChatDB (via LIANA), CellChatDB v2, LIANA consensus, OmniPath ligrecextra; COLLAGEN signalling; ecm-receptor; KEGG: hsa04512
19. COL9A2 (Collagen alpha-2(IX) chain): listed by CellChatDB (via LIANA), CellChatDB v2, LIANA consensus, OmniPath ligrecextra; COLLAGEN signalling; ecm-receptor; KEGG: hsa04512
20. COL9A3 (Collagen alpha-3(IX) chain): listed by CellChatDB (via LIANA), CellChatDB v2, LIANA consensus, OmniPath ligrecextra; COLLAGEN signalling; ecm-receptor; KEGG: hsa04512
21. FSTL5 (Follistatin-related protein 5): listed by Cellinker (via LIANA), LIANA consensus, NicheNet v2
22. IL23A (Interleukin-23 subunit alpha): listed by Cellinker (via LIANA), LIANA consensus, NicheNet v2
23. SEMA3G (Semaphorin-3G): listed by Cellinker (via LIANA), LIANA consensus, NicheNet v2
24. BTNL8 (Butyrophilin-like protein 8): listed by Cellinker (via LIANA), NicheNet v2
25. FGFRL1 (Fibroblast growth factor receptor-like 1): listed by Cellinker (via LIANA), NicheNet v2
26. BSG (Basigin): listed by ConnectomeDB2025; PMID 19350111
27. IL6R (Interleukin-6 receptor subunit alpha): listed by Cellinker (via LIANA)
28. KIR2DS4 (Killer cell immunoglobulin-like receptor 2DS4): listed by Cellinker (via LIANA)
29. PILRA (Paired immunoglobulin-like type 2 receptor alpha): listed by Cellinker (via LIANA)